histone deacetylase 6 enzyme (HDAC6) (EC 3.5.1.98): catalytic mechanism

Histone deacetylase 6 enzyme (HDAC6) is a metalloenzyme, part of the HDAC family. The HDAC family includes 18 isoforms which are grouped into four classes (I, II, III, and IV). HDACs in class III use an NAD+ cofactor, whilst the others are metalloenzymes which use a Zn(II) metal ion centre. HDAC6 is in class II and is involved in the maintenance of a cell's shape and its polarity during cell division and migration, intracellular transport and angiogenesis. HDACs catalyse the removal of the acyl group from a lysine amino acid of the substrate of nuclear and cytosol proteins. In general, protein acylation and deacylation processes are a key part of cell cycle regulation. HDAC6 has a heterodimeric structure with two different catalytic domains, CD1 and CD2. The domains present a similar structure but show differing substrate specificities and their roles remain unclear. HDAC6 is of interest for its role in the fight against cancer and various other pathologies.
Reference protein: F8W4B7
Reaction: water (CHEBI:15377) + N(6)-acetyl-L-lysine residue (CHEBI:61930) => acetate (CHEBI:30089) + L-lysinium residue (CHEBI:29969)

Catalytic residues:
- Tyr363 (Tyr363 in PDB 5g0i chain A, CATH 3.40.800.20): hydrogen bond donor
- His193 (His193 in PDB 5g0i chain A, CATH 3.40.800.20): hydrogen bond donor, proton donor
- His192 (His192 in PDB 5g0i chain A, CATH 3.40.800.20): hydrogen bond acceptor, hydrogen bond donor, proton acceptor, proton donor
- Asp228 (Asp228 in PDB 5g0i chain A, CATH 3.40.800.20): hydrogen bond donor, proton acceptor
- His232 (His232 in PDB 5g0i chain A, CATH 3.40.800.20): metal ligand
- Asp323 (Asp323 in PDB 5g0i chain A, CATH 3.40.800.20): metal ligand
- Asp230 (Asp230 in PDB 5g0i chain A, CATH 3.40.800.20): metal ligand

Mechanism proposal 1 (rating 3 of 3): In this mechanism proposed for both the CD1 and CD2 domains of HDAC6, a hydrogen bond network activates a water molecule for nucleophilic attack on the amide carbon of the substrate, forming a tetrahedral intermediate. A proton from the protonated imidazole ring of His193 is transferred to the nitrogen of the substrate, forming acetic acid and eliminating the deacylated Lys product. Entry of a water molecule and substrate molecule into the active site regenerates the enzyme for another turnover. DFT-based computations show the rate-limiting step of the reaction is the nucleophilic attack of the catalytic water for peptide bond hydrolysis in both the CD1 and CD2 domains.
Step 1. A structured hydrogen bond network activates a water molecule for nucleophilic attack on amide carbon of the substrate. This forms a tetrahedral intermediate.
Step 2. A proton from the protonated imidazole ring of His193 is transferred to the nitrogen of the substrate. This induces C-N bond cleavage and forms the deacylated Lys and acetic acid products.
Chemical components: overall product formed, aromatic bimolecular nucleophilic addition, proton transfer, unimolecular elimination by the conjugate base, coordination to a metal ion, intermediate formation, rate-determining step
References: doi:10.1021/acscatal.0c04729; Histone deacetylase 6 structure and molecular basis of catalysis and inhibition. (PMID:27454933)
